One subsystem of OptFlux repository model iFF708, a genome-scale metabolic model of an organism that the file does not name: 7 reactions.

- alpha-D-glucose 6-phosphate + UDP-glucose => UDP + alpha,alpha'-trehalose 6-phosphate in the cytosol. Trehalose-6-phosphate synthase, no gene assigned.
- alpha,alpha'-trehalose 6-phosphate => alpha,alpha-trehalose + phosphate in the cytosol. Trehalose-phosphatase, no gene assigned.
- alpha,alpha-trehalose => 2 alpha-D-glucose in the cytosol. Vacuolar acid trehalase, no gene assigned.
- alpha,alpha-trehalose => 2 alpha-D-glucose in the cytosol. Probable trehalase, no gene assigned.
- alpha,alpha-trehalose => 2 alpha-D-glucose in the cytosol. Neutral trehalase, no gene assigned.
- alpha-D-glucose 6-phosphate + UDP-glucose => UDP + alpha,alpha'-trehalose 6-phosphate in the cytosol. Trehalose synthase complex regulatory subunit TPS3, no gene assigned.
- alpha-D-glucose 6-phosphate + UDP-glucose => UDP + alpha,alpha'-trehalose 6-phosphate in the cytosol. Trehalose synthase complex regulatory subunit TSL1, no gene assigned.

Subsystem: Trehalose metabolism